Text mining of the figure suggests these Mus musculus genes: Fgfr4, Fgfr1, Fgfr2, Fgfr3, ci

Caption: (A) Structures of FGFR4 covalent inhibitors BLU9931 and its analogs. (B) Discovery of a covalent inhibitor of FGFR4 from BGJ-398 and summary of its interactions with FGFR 4 kinase domain. H-bonds are outlined by hashed blue line. Covalent binding contact is highlighted using red (PDB: 6JPE). (C) Discovery of dipyridylamine. The novel warhead is highlighted by red color and H-bonds are outlined by hashed blue line.
Paper: Signaling Pathway and Small-Molecule Drug Discovery of FGFR: A Comprehensive Review. Jia Zheng, et al. Front Chem. 2022;10:860985. PMC9046545, F12
Pathway figure: Signaling Pathway and Small-Molecule Drug Discovery of FGFR: A Comprehensive Review
